Ercc6 (MGI:MGI:1100494)
Organism: Mus musculus
Type: Gene Ontology causal activity model

Annotated activities:
- Ercc6 acts causally upstream of or within photoreceptor cell maintenance [mutant phenotype: PMID 17145777]
- Ercc6 acts causally upstream of or within response to X-ray [mutant phenotype: PMID 15979950]
- Ercc6 acts causally upstream of or within transcription elongation by RNA polymerase I [mutant phenotype: PMID 23562818]
- Ercc6 acts causally upstream of or within response to UV-B [mutant phenotype: PMID 10850428]
- Ercc6 acts causally upstream of or within response to superoxide [mutant phenotype: PMID 15340056]
- Ercc6 acts causally upstream of or within DNA repair [mutant phenotype: PMID 10806208]
- Ercc6 acts causally upstream of or within positive regulation of transcription initiation by RNA polymerase II (occurs in liver) [genetic interaction: PMID 22323595]
- Ercc6 acts causally upstream of or within DNA damage response [mutant phenotype: PMID 11408355]
- Ercc6 acts causally upstream of or within DNA damage response (occurs in totipotent stem cell) [mutant phenotype: PMID 15979950]
- Ercc6 acts causally upstream of or within JNK cascade [mutant phenotype: PMID 16319174]
- Ercc6 acts causally upstream of or within response to oxidative stress [sequence orthology: GO_REF:0000008]
- Ercc6 acts causally upstream of or within multicellular organism growth [genetic interaction: PMID 22323595]
- Ercc6 acts causally upstream of or within DNA repair (occurs in liver) [genetic interaction: PMID 12447686, PMID 17213818]
- Ercc6 acts causally upstream of or within intrinsic apoptotic signaling pathway in response to DNA damage [mutant phenotype: PMID 11005836]
- Ercc6 acts causally upstream of or within response to UV [mutant phenotype: PMID 10843671]
- Ercc6 acts causally upstream of or within DNA repair (occurs in metanephros) [genetic interaction: PMID 12447686]
- Ercc6 acts causally upstream of or within response to gamma radiation [mutant phenotype: PMID 15340056]
- Ercc6 acts causally upstream of or within response to toxic substance [mutant phenotype: PMID 11408355]
- Ercc6 acts causally upstream of or within pyrimidine dimer repair [mutant phenotype: PMID 9150142]
- Ercc6 acts causally upstream of or within DNA repair (occurs in spleen) [genetic interaction: PMID 12447686]
- Ercc6 acts causally upstream of or within transcription-coupled nucleotide-excision repair [mutant phenotype: PMID 9150142]
- Ercc6 has protein tyrosine kinase activator activity [sequence orthology: GO_REF:0000008]
Other statements:
- Ercc6 (located in nucleolus) [sequence orthology: GO_REF:0000008]
- Ercc6 (located in nucleus) [sequence orthology: GO_REF:0000008]